One subsystem of OptFlux repository model iFF708, a genome-scale metabolic model of an organism that the file does not name: 19 reactions.

- NAD(+) + ethanol <=> acetaldehyde + NADH in the mitochondria. Alcohol dehydrogenase 3, mitochondrial, no gene assigned.
- ethanol + NAD(+) <=> acetaldehyde + NADH in the cytosol. Alcohol dehydrogenase 2, no gene assigned.
- ethanol + NAD(+) <=> acetaldehyde + NADH in the cytosol. Alcohol dehydrogenase 1, no gene assigned.
- ethanol + NAD(+) <=> acetaldehyde + NADH in the cytosol. Alcohol dehydrogenase 5, no gene assigned.
- ethanol + NAD(+) <=> acetaldehyde + NADH in the cytosol. Alcohol dehydrogenase 4, no gene assigned.
- ethanol + NAD(+) <=> acetaldehyde + NADH in the cytosol. S-(hydroxymethyl)glutathione dehydrogenase, no gene assigned.
- (S)-lactate + 2 ferricytochrome c => 2 ferrocytochrome c + pyruvate in the mitochondria. Cytochrome b2, mitochondrial, no gene assigned.
- pyruvate => acetaldehyde + CO2 in the cytosol. Pyruvate decarboxylase isozyme 2, no gene assigned.
- pyruvate => acetaldehyde + CO2 in the cytosol. Pyruvate decarboxylase isozyme 3, no gene assigned.
- pyruvate => acetaldehyde + CO2 in the cytosol. Pyruvate decarboxylase isozyme 1, no gene assigned.
- acetyl-CoA + 2-oxoglutarate => coenzyme A + homocitrate in the mitochondria. Homocitrate synthase, cytosolic isozyme, no gene assigned.
- (R)-lactate + 2 ferricytochrome c => 2 ferrocytochrome c + pyruvate in the mitochondria. D-lactate dehydrogenase [cytochrome] 1, mitochondrial, no gene assigned.
- acetyl-CoA + 2-oxoglutarate => coenzyme A + homocitrate in the cytosol. Homocitrate synthase, mitochondrial, no gene assigned.
- coenzyme A + acetate + ATP => diphosphate + acetyl-CoA + AMP in the cytosol. Acetyl-coenzyme A synthetase 2, no gene assigned.
- acetyl-CoA => coenzyme A + acetate in the cytosol. Acetyl-CoA hydrolase, no gene assigned.
- coenzyme A + acetate + ATP => diphosphate + acetyl-CoA + AMP in the cytosol. Acetyl-coenzyme A synthetase 1, no gene assigned.
- acetyl-CoA + 2-oxoglutarate => coenzyme A + homocitrate in the cytosol. Homocitrate synthase, cytosolic isozyme, no gene assigned.
- formaldehyde + glutathione + NAD(+) <=> S-formylglutathione + NADH in the cytosol. S-(hydroxymethyl)glutathione dehydrogenase, no gene assigned.
- S-formylglutathione <=> formate + glutathione in the cytosol. S-formylglutathione hydrolase, no gene assigned.

Subsystem: Pyruvate metabolism